Candidate Homo sapiens genes, from OCR of the figure and alias matching: BDNF, MMP2, MMP9, TRIO, TIAM1, RAC1, ARF1, STAT3, RHOA, TWIST1, JUN, KIDINS220

Caption: p75NTR and TrkB pathways leading to migration and invasion in normal and pathological conditions. As described in this figure, several signal pathways are preferentially activated in cell invasion and migration processes involving p75NTR upon NT activation. From the left to the right: (1) ephrin-B receptor phosphorylate Kidins220/ARMS leading to p75NTR/TrkB activation (; ) and increasing their sensitivity to BDNF, leading to the activation of MAPkinase signaling pathways (). Ephrin-B receptor activation is also linked to STAT3 and RhoA signaling leading to cytoskeleton remodeling (; ). (2) In the absence of Kidins220/ARMS, p75NTR/TrkB could interact with other scaffold proteins like Par3 (; ). In this context, the BDNF activates p75NTR/TrkB leading to AKT pathway activation, but also to Par3 activation (). Activated Par3 activates Rac1, which modifies cadherin-11 interaction with catenins leading to cytoskeleton remodeling (). (3) In some cases, p75NTR/TrkB also interact with sortilin leading to a high sensitivity to proBDNF. ProBDNF/p75NTR/TrkB also activate AKT pathway (). (A) Information collected from NCC migration and invasion during the development. (B) Information collected from cancer studies (highlighted in blue). Orange and blue borders = information related to both situations, NCC and cancer cells migration and invasion.
Paper: From Neural Crest Development to Cancer and Vice Versa: How p75NTR and (Pro)neurotrophins Could Act on Cell Migration and Invasion?. Sabine Wislet, et al. Front Mol Neurosci. 2018;11:244. PMC6115613, F3
Pathway figure: p75NTR and TrkB pathways
